Reactions and enzymes of one metabolic pathway
1. H2 + NADP+ = H+ + NADPH
   enzyme: hydrogen dehydrogenase (EC 1.12.1.2); hydrogen dehydrogenase (NADP+) (EC 1.12.1.3); hydrogen dehydrogenase [NAD(P)+] (EC 1.12.1.5)
   note: natural substrates
   ids: KEGG R07181; MetaCyc 1.12.1.3-RXN,RXN-13947; BRENDA BR40490
Gene names in square brackets are Swiss-Prot proteins with that EC number.

Pathway: hydrogen oxidation III (anaerobic, NADP) (MetaCyc pathway; reactions matched in BKMS-react)